4 reactions in ModelSEED biochemistry, ordered through shared intermediates.

1. 2-Oxoglutarate + L-Phenylalanine <=> L-Glutamate + Phenylpyruvate
  L-Phenylalanine:2-oxoglutarate aminotransferase, rxn00493; EC 2.6.1.1, 2.6.1.5, 2.6.1.57, 2.6.1.58, 2.6.1.9; dG'0 -0.0 +/- 0.0 kcal/mol (openTECR)
2. H+ + Phenylpyruvate => CO2 + alpha-Tolualdehyde
  phenylpyruvate carboxy-lyase (phenylacetaldehyde-forming), rxn01003; EC 4.1.1.-, 4.1.1.43, 4.1.4.3
3. H2O + NAD + alpha-Tolualdehyde <=> NADH + H+ + PACT
  Phenylacetaldehyde:NAD+ oxidoreductase, rxn01840; EC 1.2.1.39, 1.2.1.5; dG'0 7.1 +/- 0.5 kcal/mol (eQuilibrator)
4. H2O + NAD + alpha-Tolualdehyde => NADH + 2 H+ + Phenylacetic acid
  phenylacetaldehyde:NAD+ oxidoreductase, rxn20533; EC 1.2.1.39; dG'0 -7.9 +/- 0.6 kcal/mol (eQuilibrator)

The MetaCyc pathway above is L-phenylalanine degradation II (anaerobic).
Classes: L-phenylalanine Degradation; Proteinogenic Amino Acid Degradation; Amino Acid Degradation; Aromatic Compound Degradation; Degradation/Utilization/Assimilation
Contained in: anaerobic aromatic compound degradation (Thauera aromatica)